Pathway figure: The regulation for CD300B expression
Paper: All-trans-Retinoic Acid and Erk1/2 Signaling Synergistically Regulate the Expression of CD300B in Human Monocytic Cells. Yong Wu, et al. Cell Immunol. ;268(2):68-78. PMC3089018, F5
Possible Homo sapiens genes, matched automatically to the figure's text: PRKCB, PRKD3, MAPK1, ARAF, RAF1, MAP2K1, MAP2K2, PRKCA, SYK, TYROBP, PRKCZ, MAPK3, PRKCQ, PRKCE, PRKCD, BRAF, PRKCI, PRKCG, PRKCH

Caption: Model of the regulation for CD300B expression. Retinoic acid can diffuse through the cell membrane, and then enter the nucleus where it binds to the complex of RAR and RXR, increasing the gene transcription of CD300B up to 20 fold (). On the other hand, PMA can also induce the mRNA expression of CD300B (~5 fold). Interestingly, the combination of RA and PMA synergistically increases the CD300B mRNA expression by 60 fold (). Indeed, PMA induces the CD300B transcription through MEK/ERK signaling pathway (). Moreover, the gene transcription process is independent of new protein synthesis and is time dependent. The CD300B protein amount can be increased by PMA or RA+PMA, but not by RA alone (). The newly synthesized CD300B protein can relocate to the plasma membrane. Based on these data and the structure of CD300B [], we hypothesize that CD300B can interact with a putative coupled protein by the positively charged lysine in the transmembrane domain of CD300B, and, upon ligand stimulation, CD300B can be phosphorylated and pass the signal to the downstream proteins, such as DAP12, to initiate a proper innate immune response, which currently is unknown for CD300B.
